imidacloprid (part 3 of 4)
Rattus norvegicus, Comparative Toxicogenomics Database, MeSH C082359

- [azoxystrobin co-treated with 2-chloro-N-(4-chlorobiphenyl-2-yl)nicotinamide co-treated with Chlorpyrifos co-treated with Glyphosate co-treated with imidacloprid co-treated with Thiabendazole] results in decreased methylation of ORAI3 gene (PMID 33854195)
- [azoxystrobin co-treated with 2-chloro-N-(4-chlorobiphenyl-2-yl)nicotinamide co-treated with Chlorpyrifos co-treated with Glyphosate co-treated with imidacloprid co-treated with Thiabendazole] results in decreased methylation of PABIR1 gene (PMID 33854195)
- [azoxystrobin co-treated with 2-chloro-N-(4-chlorobiphenyl-2-yl)nicotinamide co-treated with Chlorpyrifos co-treated with Glyphosate co-treated with imidacloprid co-treated with Thiabendazole] results in increased methylation of PARPBP gene (PMID 33854195)
- Thymol inhibits the reaction [imidacloprid results in decreased expression of PCNA protein] (PMID 34171690)
- [azoxystrobin co-treated with 2-chloro-N-(4-chlorobiphenyl-2-yl)nicotinamide co-treated with Chlorpyrifos co-treated with Glyphosate co-treated with imidacloprid co-treated with Thiabendazole] results in decreased expression of PDLIM1 mRNA (PMID 33854195)
- [azoxystrobin co-treated with 2-chloro-N-(4-chlorobiphenyl-2-yl)nicotinamide co-treated with Chlorpyrifos co-treated with Glyphosate co-treated with imidacloprid co-treated with Thiabendazole] results in increased expression of PDP1 mRNA (PMID 33854195)
- [azoxystrobin co-treated with 2-chloro-N-(4-chlorobiphenyl-2-yl)nicotinamide co-treated with Chlorpyrifos co-treated with Glyphosate co-treated with imidacloprid co-treated with Thiabendazole] results in decreased methylation of PDZD2 gene (PMID 33854195)
- [azoxystrobin co-treated with 2-chloro-N-(4-chlorobiphenyl-2-yl)nicotinamide co-treated with Chlorpyrifos co-treated with Glyphosate co-treated with imidacloprid co-treated with Thiabendazole] results in decreased expression of PER1 mRNA (PMID 33854195)
- [azoxystrobin co-treated with 2-chloro-N-(4-chlorobiphenyl-2-yl)nicotinamide co-treated with Chlorpyrifos co-treated with Glyphosate co-treated with imidacloprid co-treated with Thiabendazole] results in increased expression of PER3 mRNA (PMID 33854195)
- [azoxystrobin co-treated with 2-chloro-N-(4-chlorobiphenyl-2-yl)nicotinamide co-treated with Chlorpyrifos co-treated with Glyphosate co-treated with imidacloprid co-treated with Thiabendazole] results in decreased expression of PGK1 mRNA (PMID 33854195)
- [azoxystrobin co-treated with 2-chloro-N-(4-chlorobiphenyl-2-yl)nicotinamide co-treated with Chlorpyrifos co-treated with Glyphosate co-treated with imidacloprid co-treated with Thiabendazole] results in increased expression of PIAS3 mRNA (PMID 33854195)
- [azoxystrobin co-treated with 2-chloro-N-(4-chlorobiphenyl-2-yl)nicotinamide co-treated with Chlorpyrifos co-treated with Glyphosate co-treated with imidacloprid co-treated with Thiabendazole] results in increased expression of PIP4P1 mRNA (PMID 33854195)
- [azoxystrobin co-treated with 2-chloro-N-(4-chlorobiphenyl-2-yl)nicotinamide co-treated with Chlorpyrifos co-treated with Glyphosate co-treated with imidacloprid co-treated with Thiabendazole] results in increased expression of PLEKHG5 mRNA (PMID 33854195)
- [azoxystrobin co-treated with 2-chloro-N-(4-chlorobiphenyl-2-yl)nicotinamide co-treated with Chlorpyrifos co-treated with Glyphosate co-treated with imidacloprid co-treated with Thiabendazole] results in increased expression of PLK2 mRNA (PMID 33854195)
- [azoxystrobin co-treated with 2-chloro-N-(4-chlorobiphenyl-2-yl)nicotinamide co-treated with Chlorpyrifos co-treated with Glyphosate co-treated with imidacloprid co-treated with Thiabendazole] results in decreased methylation of PLPP4 gene (PMID 33854195)
- [azoxystrobin co-treated with 2-chloro-N-(4-chlorobiphenyl-2-yl)nicotinamide co-treated with Chlorpyrifos co-treated with Glyphosate co-treated with imidacloprid co-treated with Thiabendazole] results in decreased expression of PMVK mRNA (PMID 33854195)
- [azoxystrobin co-treated with 2-chloro-N-(4-chlorobiphenyl-2-yl)nicotinamide co-treated with Chlorpyrifos co-treated with Glyphosate co-treated with imidacloprid co-treated with Thiabendazole] results in decreased expression of PNKD mRNA (PMID 33854195)
- imidacloprid promotes the reaction [Nicotine results in increased expression of PNMT protein] (PMID 29246838)
- [azoxystrobin co-treated with 2-chloro-N-(4-chlorobiphenyl-2-yl)nicotinamide co-treated with Chlorpyrifos co-treated with Glyphosate co-treated with imidacloprid co-treated with Thiabendazole] results in decreased expression of PNRC1 mRNA (PMID 33854195)
- [azoxystrobin co-treated with 2-chloro-N-(4-chlorobiphenyl-2-yl)nicotinamide co-treated with Chlorpyrifos co-treated with Glyphosate co-treated with imidacloprid co-treated with Thiabendazole] results in decreased methylation of POR gene (PMID 33854195)
- [azoxystrobin co-treated with 2-chloro-N-(4-chlorobiphenyl-2-yl)nicotinamide co-treated with Chlorpyrifos co-treated with Glyphosate co-treated with imidacloprid co-treated with Thiabendazole] results in decreased expression of PPARD mRNA (PMID 33854195)
- [azoxystrobin co-treated with 2-chloro-N-(4-chlorobiphenyl-2-yl)nicotinamide co-treated with Chlorpyrifos co-treated with Glyphosate co-treated with imidacloprid co-treated with Thiabendazole] results in increased expression of PRDM15 mRNA (PMID 33854195)
- [azoxystrobin co-treated with 2-chloro-N-(4-chlorobiphenyl-2-yl)nicotinamide co-treated with Chlorpyrifos co-treated with Glyphosate co-treated with imidacloprid co-treated with Thiabendazole] results in decreased expression of PRELID2 mRNA (PMID 33854195)
- [azoxystrobin co-treated with 2-chloro-N-(4-chlorobiphenyl-2-yl)nicotinamide co-treated with Chlorpyrifos co-treated with Glyphosate co-treated with imidacloprid co-treated with Thiabendazole] results in decreased expression of PRELP mRNA (PMID 33854195)
- [azoxystrobin co-treated with 2-chloro-N-(4-chlorobiphenyl-2-yl)nicotinamide co-treated with Chlorpyrifos co-treated with Glyphosate co-treated with imidacloprid co-treated with Thiabendazole] results in decreased expression of PROSER2 mRNA (PMID 33854195)
- [azoxystrobin co-treated with 2-chloro-N-(4-chlorobiphenyl-2-yl)nicotinamide co-treated with Chlorpyrifos co-treated with Glyphosate co-treated with imidacloprid co-treated with Thiabendazole] results in increased expression of PRPF39 mRNA (PMID 33854195)
- [azoxystrobin co-treated with 2-chloro-N-(4-chlorobiphenyl-2-yl)nicotinamide co-treated with Chlorpyrifos co-treated with Glyphosate co-treated with imidacloprid co-treated with Thiabendazole] results in decreased methylation of PRSS3B gene (PMID 33854195)
- [azoxystrobin co-treated with 2-chloro-N-(4-chlorobiphenyl-2-yl)nicotinamide co-treated with Chlorpyrifos co-treated with Glyphosate co-treated with imidacloprid co-treated with Thiabendazole] results in decreased expression of PSMC2 mRNA (PMID 33854195)
- [azoxystrobin co-treated with 2-chloro-N-(4-chlorobiphenyl-2-yl)nicotinamide co-treated with Chlorpyrifos co-treated with Glyphosate co-treated with imidacloprid co-treated with Thiabendazole] results in decreased expression of PSMC4 mRNA (PMID 33854195)
- [azoxystrobin co-treated with 2-chloro-N-(4-chlorobiphenyl-2-yl)nicotinamide co-treated with Chlorpyrifos co-treated with Glyphosate co-treated with imidacloprid co-treated with Thiabendazole] results in decreased expression of PSMC5 mRNA (PMID 33854195)
- [azoxystrobin co-treated with 2-chloro-N-(4-chlorobiphenyl-2-yl)nicotinamide co-treated with Chlorpyrifos co-treated with Glyphosate co-treated with imidacloprid co-treated with Thiabendazole] results in decreased expression of PTPA mRNA (PMID 33854195)
- [azoxystrobin co-treated with 2-chloro-N-(4-chlorobiphenyl-2-yl)nicotinamide co-treated with Chlorpyrifos co-treated with Glyphosate co-treated with imidacloprid co-treated with Thiabendazole] results in increased expression of PUS10 mRNA (PMID 33854195)
- [azoxystrobin co-treated with 2-chloro-N-(4-chlorobiphenyl-2-yl)nicotinamide co-treated with Chlorpyrifos co-treated with Glyphosate co-treated with imidacloprid co-treated with Thiabendazole] results in increased expression of RABEP1 mRNA (PMID 33854195)
- [azoxystrobin co-treated with 2-chloro-N-(4-chlorobiphenyl-2-yl)nicotinamide co-treated with Chlorpyrifos co-treated with Glyphosate co-treated with imidacloprid co-treated with Thiabendazole] results in increased expression of RABL2 mRNA (PMID 33854195)
- [azoxystrobin co-treated with 2-chloro-N-(4-chlorobiphenyl-2-yl)nicotinamide co-treated with Chlorpyrifos co-treated with Glyphosate co-treated with imidacloprid co-treated with Thiabendazole] results in decreased methylation of RAMAC gene (PMID 33854195)
- [azoxystrobin co-treated with 2-chloro-N-(4-chlorobiphenyl-2-yl)nicotinamide co-treated with Chlorpyrifos co-treated with Glyphosate co-treated with imidacloprid co-treated with Thiabendazole] results in decreased expression of RANGAP1 mRNA (PMID 33854195)
- [azoxystrobin co-treated with 2-chloro-N-(4-chlorobiphenyl-2-yl)nicotinamide co-treated with Chlorpyrifos co-treated with Glyphosate co-treated with imidacloprid co-treated with Thiabendazole] results in decreased expression of RARS1 mRNA (PMID 33854195)
- [azoxystrobin co-treated with 2-chloro-N-(4-chlorobiphenyl-2-yl)nicotinamide co-treated with Chlorpyrifos co-treated with Glyphosate co-treated with imidacloprid co-treated with Thiabendazole] results in decreased expression of RBM14 mRNA (PMID 33854195)
- [azoxystrobin co-treated with 2-chloro-N-(4-chlorobiphenyl-2-yl)nicotinamide co-treated with Chlorpyrifos co-treated with Glyphosate co-treated with imidacloprid co-treated with Thiabendazole] results in increased expression of RBM3 mRNA (PMID 33854195)
- [azoxystrobin co-treated with 2-chloro-N-(4-chlorobiphenyl-2-yl)nicotinamide co-treated with Chlorpyrifos co-treated with Glyphosate co-treated with imidacloprid co-treated with Thiabendazole] results in decreased methylation of RBPMS gene (PMID 33854195)
- [azoxystrobin co-treated with 2-chloro-N-(4-chlorobiphenyl-2-yl)nicotinamide co-treated with Chlorpyrifos co-treated with Glyphosate co-treated with imidacloprid co-treated with Thiabendazole] results in increased expression of RESF1 mRNA (PMID 33854195)
- [azoxystrobin co-treated with 2-chloro-N-(4-chlorobiphenyl-2-yl)nicotinamide co-treated with Chlorpyrifos co-treated with Glyphosate co-treated with imidacloprid co-treated with Thiabendazole] results in increased expression of REV1 mRNA (PMID 33854195)
- [azoxystrobin co-treated with 2-chloro-N-(4-chlorobiphenyl-2-yl)nicotinamide co-treated with Chlorpyrifos co-treated with Glyphosate co-treated with imidacloprid co-treated with Thiabendazole] results in increased expression of RFX7 mRNA (PMID 33854195)
- [azoxystrobin co-treated with 2-chloro-N-(4-chlorobiphenyl-2-yl)nicotinamide co-treated with Chlorpyrifos co-treated with Glyphosate co-treated with imidacloprid co-treated with Thiabendazole] results in decreased methylation of RGCC gene (PMID 33854195)
- [azoxystrobin co-treated with 2-chloro-N-(4-chlorobiphenyl-2-yl)nicotinamide co-treated with Chlorpyrifos co-treated with Glyphosate co-treated with imidacloprid co-treated with Thiabendazole] results in decreased expression of RGS16 mRNA (PMID 33854195)
- [azoxystrobin co-treated with 2-chloro-N-(4-chlorobiphenyl-2-yl)nicotinamide co-treated with Chlorpyrifos co-treated with Glyphosate co-treated with imidacloprid co-treated with Thiabendazole] results in increased expression of RHOBTB3 mRNA (PMID 33854195)
- [azoxystrobin co-treated with 2-chloro-N-(4-chlorobiphenyl-2-yl)nicotinamide co-treated with Chlorpyrifos co-treated with Glyphosate co-treated with imidacloprid co-treated with Thiabendazole] results in increased methylation of RNASE10 gene (PMID 33854195)
- [azoxystrobin co-treated with 2-chloro-N-(4-chlorobiphenyl-2-yl)nicotinamide co-treated with Chlorpyrifos co-treated with Glyphosate co-treated with imidacloprid co-treated with Thiabendazole] results in decreased methylation of RND3 gene (PMID 33854195)
- [azoxystrobin co-treated with 2-chloro-N-(4-chlorobiphenyl-2-yl)nicotinamide co-treated with Chlorpyrifos co-treated with Glyphosate co-treated with imidacloprid co-treated with Thiabendazole] results in increased expression of RND3 mRNA (PMID 33854195)
- [azoxystrobin co-treated with 2-chloro-N-(4-chlorobiphenyl-2-yl)nicotinamide co-treated with Chlorpyrifos co-treated with Glyphosate co-treated with imidacloprid co-treated with Thiabendazole] results in decreased expression of RORC mRNA (PMID 33854195)
- [azoxystrobin co-treated with 2-chloro-N-(4-chlorobiphenyl-2-yl)nicotinamide co-treated with Chlorpyrifos co-treated with Glyphosate co-treated with imidacloprid co-treated with Thiabendazole] results in increased methylation of RXYLT1 gene (PMID 33854195)
- [azoxystrobin co-treated with 2-chloro-N-(4-chlorobiphenyl-2-yl)nicotinamide co-treated with Chlorpyrifos co-treated with Glyphosate co-treated with imidacloprid co-treated with Thiabendazole] results in decreased methylation of SALL4 gene (PMID 33854195)
- [azoxystrobin co-treated with 2-chloro-N-(4-chlorobiphenyl-2-yl)nicotinamide co-treated with Chlorpyrifos co-treated with Glyphosate co-treated with imidacloprid co-treated with Thiabendazole] results in decreased expression of SARDH mRNA (PMID 33854195)
- [azoxystrobin co-treated with 2-chloro-N-(4-chlorobiphenyl-2-yl)nicotinamide co-treated with Chlorpyrifos co-treated with Glyphosate co-treated with imidacloprid co-treated with Thiabendazole] results in increased expression of SCNN1A mRNA (PMID 33854195)
- [azoxystrobin co-treated with 2-chloro-N-(4-chlorobiphenyl-2-yl)nicotinamide co-treated with Chlorpyrifos co-treated with Glyphosate co-treated with imidacloprid co-treated with Thiabendazole] results in increased expression of SDR42E1 mRNA (PMID 33854195)
- [azoxystrobin co-treated with 2-chloro-N-(4-chlorobiphenyl-2-yl)nicotinamide co-treated with Chlorpyrifos co-treated with Glyphosate co-treated with imidacloprid co-treated with Thiabendazole] results in decreased expression of SERPINA1 mRNA (PMID 33854195)
- [azoxystrobin co-treated with 2-chloro-N-(4-chlorobiphenyl-2-yl)nicotinamide co-treated with Chlorpyrifos co-treated with Glyphosate co-treated with imidacloprid co-treated with Thiabendazole] results in decreased expression of SESN2 mRNA (PMID 33854195)
- [azoxystrobin co-treated with 2-chloro-N-(4-chlorobiphenyl-2-yl)nicotinamide co-treated with Chlorpyrifos co-treated with Glyphosate co-treated with imidacloprid co-treated with Thiabendazole] results in decreased expression of SETD6 mRNA (PMID 33854195)
- [azoxystrobin co-treated with 2-chloro-N-(4-chlorobiphenyl-2-yl)nicotinamide co-treated with Chlorpyrifos co-treated with Glyphosate co-treated with imidacloprid co-treated with Thiabendazole] results in increased methylation of SFRP2 gene (PMID 33854195)
- [azoxystrobin co-treated with 2-chloro-N-(4-chlorobiphenyl-2-yl)nicotinamide co-treated with Chlorpyrifos co-treated with Glyphosate co-treated with imidacloprid co-treated with Thiabendazole] results in increased expression of SH3BP2 mRNA (PMID 33854195)
- [azoxystrobin co-treated with 2-chloro-N-(4-chlorobiphenyl-2-yl)nicotinamide co-treated with Chlorpyrifos co-treated with Glyphosate co-treated with imidacloprid co-treated with Thiabendazole] results in decreased expression of SIGIRR mRNA (PMID 33854195)
- [azoxystrobin co-treated with 2-chloro-N-(4-chlorobiphenyl-2-yl)nicotinamide co-treated with Chlorpyrifos co-treated with Glyphosate co-treated with imidacloprid co-treated with Thiabendazole] results in increased expression of SIK2 mRNA (PMID 33854195)
- [azoxystrobin co-treated with 2-chloro-N-(4-chlorobiphenyl-2-yl)nicotinamide co-treated with Chlorpyrifos co-treated with Glyphosate co-treated with imidacloprid co-treated with Thiabendazole] results in increased expression of SLC12A6 mRNA (PMID 33854195)
- [azoxystrobin co-treated with 2-chloro-N-(4-chlorobiphenyl-2-yl)nicotinamide co-treated with Chlorpyrifos co-treated with Glyphosate co-treated with imidacloprid co-treated with Thiabendazole] results in increased expression of SLC20A1 mRNA (PMID 33854195)
- [azoxystrobin co-treated with 2-chloro-N-(4-chlorobiphenyl-2-yl)nicotinamide co-treated with Chlorpyrifos co-treated with Glyphosate co-treated with imidacloprid co-treated with Thiabendazole] results in decreased expression of SLC25A39 mRNA (PMID 33854195)
- [azoxystrobin co-treated with 2-chloro-N-(4-chlorobiphenyl-2-yl)nicotinamide co-treated with Chlorpyrifos co-treated with Glyphosate co-treated with imidacloprid co-treated with Thiabendazole] results in increased expression of SLC26A6 mRNA (PMID 33854195)
- [azoxystrobin co-treated with 2-chloro-N-(4-chlorobiphenyl-2-yl)nicotinamide co-treated with Chlorpyrifos co-treated with Glyphosate co-treated with imidacloprid co-treated with Thiabendazole] results in decreased expression of SLC37A2 mRNA (PMID 33854195)
- [azoxystrobin co-treated with 2-chloro-N-(4-chlorobiphenyl-2-yl)nicotinamide co-treated with Chlorpyrifos co-treated with Glyphosate co-treated with imidacloprid co-treated with Thiabendazole] results in decreased methylation of SLK gene (PMID 33854195)
- [azoxystrobin co-treated with 2-chloro-N-(4-chlorobiphenyl-2-yl)nicotinamide co-treated with Chlorpyrifos co-treated with Glyphosate co-treated with imidacloprid co-treated with Thiabendazole] results in increased expression of SMAD7 mRNA (PMID 33854195)
- [azoxystrobin co-treated with 2-chloro-N-(4-chlorobiphenyl-2-yl)nicotinamide co-treated with Chlorpyrifos co-treated with Glyphosate co-treated with imidacloprid co-treated with Thiabendazole] results in decreased methylation of SMPX gene (PMID 33854195)
- [azoxystrobin co-treated with 2-chloro-N-(4-chlorobiphenyl-2-yl)nicotinamide co-treated with Chlorpyrifos co-treated with Glyphosate co-treated with imidacloprid co-treated with Thiabendazole] results in decreased expression of SNRNP200 mRNA (PMID 33854195)
- [azoxystrobin co-treated with 2-chloro-N-(4-chlorobiphenyl-2-yl)nicotinamide co-treated with Chlorpyrifos co-treated with Glyphosate co-treated with imidacloprid co-treated with Thiabendazole] results in increased expression of SNX4 mRNA (PMID 33854195)
- [azoxystrobin co-treated with 2-chloro-N-(4-chlorobiphenyl-2-yl)nicotinamide co-treated with Chlorpyrifos co-treated with Glyphosate co-treated with imidacloprid co-treated with Thiabendazole] results in increased expression of SOCS3 mRNA (PMID 33854195)
- [azoxystrobin co-treated with 2-chloro-N-(4-chlorobiphenyl-2-yl)nicotinamide co-treated with Chlorpyrifos co-treated with Glyphosate co-treated with imidacloprid co-treated with Thiabendazole] results in decreased expression of SOD3 mRNA (PMID 33854195)
- [azoxystrobin co-treated with 2-chloro-N-(4-chlorobiphenyl-2-yl)nicotinamide co-treated with Chlorpyrifos co-treated with Glyphosate co-treated with imidacloprid co-treated with Thiabendazole] results in increased methylation of SOHLH1 gene (PMID 33854195)
- [azoxystrobin co-treated with 2-chloro-N-(4-chlorobiphenyl-2-yl)nicotinamide co-treated with Chlorpyrifos co-treated with Glyphosate co-treated with imidacloprid co-treated with Thiabendazole] results in increased expression of SPAG1 mRNA (PMID 33854195)
- [azoxystrobin co-treated with 2-chloro-N-(4-chlorobiphenyl-2-yl)nicotinamide co-treated with Chlorpyrifos co-treated with Glyphosate co-treated with imidacloprid co-treated with Thiabendazole] results in decreased methylation of SRD5A2 gene (PMID 33854195)
- [azoxystrobin co-treated with 2-chloro-N-(4-chlorobiphenyl-2-yl)nicotinamide co-treated with Chlorpyrifos co-treated with Glyphosate co-treated with imidacloprid co-treated with Thiabendazole] results in increased expression of SRRM2 mRNA (PMID 33854195)
- [azoxystrobin co-treated with 2-chloro-N-(4-chlorobiphenyl-2-yl)nicotinamide co-treated with Chlorpyrifos co-treated with Glyphosate co-treated with imidacloprid co-treated with Thiabendazole] results in increased expression of SRSF5 mRNA (PMID 33854195)
- Thymol inhibits the reaction [imidacloprid results in decreased expression of STAR mRNA] (PMID 34171690)
- [azoxystrobin co-treated with 2-chloro-N-(4-chlorobiphenyl-2-yl)nicotinamide co-treated with Chlorpyrifos co-treated with Glyphosate co-treated with imidacloprid co-treated with Thiabendazole] results in increased expression of STARD9 mRNA (PMID 33854195)
- [azoxystrobin co-treated with 2-chloro-N-(4-chlorobiphenyl-2-yl)nicotinamide co-treated with Chlorpyrifos co-treated with Glyphosate co-treated with imidacloprid co-treated with Thiabendazole] results in decreased expression of SUSD2 mRNA (PMID 33854195)
- [azoxystrobin co-treated with 2-chloro-N-(4-chlorobiphenyl-2-yl)nicotinamide co-treated with Chlorpyrifos co-treated with Glyphosate co-treated with imidacloprid co-treated with Thiabendazole] results in decreased expression of SYMPK mRNA (PMID 33854195)
- [azoxystrobin co-treated with 2-chloro-N-(4-chlorobiphenyl-2-yl)nicotinamide co-treated with Chlorpyrifos co-treated with Glyphosate co-treated with imidacloprid co-treated with Thiabendazole] results in decreased expression of TAT mRNA (PMID 33854195)
- [azoxystrobin co-treated with 2-chloro-N-(4-chlorobiphenyl-2-yl)nicotinamide co-treated with Chlorpyrifos co-treated with Glyphosate co-treated with imidacloprid co-treated with Thiabendazole] results in increased expression of TDP2 mRNA (PMID 33854195)
- [azoxystrobin co-treated with 2-chloro-N-(4-chlorobiphenyl-2-yl)nicotinamide co-treated with Chlorpyrifos co-treated with Glyphosate co-treated with imidacloprid co-treated with Thiabendazole] results in increased expression of TEAD2 mRNA (PMID 33854195)
- [azoxystrobin co-treated with 2-chloro-N-(4-chlorobiphenyl-2-yl)nicotinamide co-treated with Chlorpyrifos co-treated with Glyphosate co-treated with imidacloprid co-treated with Thiabendazole] results in decreased expression of TECR mRNA (PMID 33854195)
- [azoxystrobin co-treated with 2-chloro-N-(4-chlorobiphenyl-2-yl)nicotinamide co-treated with Chlorpyrifos co-treated with Glyphosate co-treated with imidacloprid co-treated with Thiabendazole] results in increased expression of TGDS mRNA (PMID 33854195)
- [azoxystrobin co-treated with 2-chloro-N-(4-chlorobiphenyl-2-yl)nicotinamide co-treated with Chlorpyrifos co-treated with Glyphosate co-treated with imidacloprid co-treated with Thiabendazole] results in decreased expression of TGFBI mRNA (PMID 33854195)
- [conotoxin AuIB co-treated with triethyl-(beta-4-stilbenoxyethyl)ammonium co-treated with ZM 241385] inhibits the reaction [imidacloprid promotes the reaction [Nicotine results in increased expression of TH mRNA]] (PMID 29246838)
- [conotoxin AuIB co-treated with triethyl-(beta-4-stilbenoxyethyl)ammonium co-treated with ZM 241385] inhibits the reaction [imidacloprid results in increased expression of TH mRNA] (PMID 29246838)
- conotoxin AuIB inhibits the reaction [imidacloprid promotes the reaction [Acetylcholine results in increased expression of TH mRNA]] (PMID 29246838)
- conotoxin AuIB inhibits the reaction [imidacloprid promotes the reaction [Nicotine results in increased expression of TH mRNA]] (PMID 29246838)
- conotoxin AuIB inhibits the reaction [imidacloprid results in increased expression of TH mRNA] (PMID 29246838)
- exoenzyme C3, Clostridium botulinum inhibits the reaction [imidacloprid results in increased expression of TH mRNA] (PMID 29246838)
- imidacloprid promotes the reaction [Acetylcholine results in increased expression of TH mRNA] (PMID 29246838)
- imidacloprid promotes the reaction [Nicotine results in increased expression of TH mRNA] (PMID 29246838)
- imidacloprid promotes the reaction [Nicotine results in increased expression of TH protein] (PMID 29246838)
- [N-(2-(4-bromocinnamylamino)ethyl)-5-isoquinolinesulfonamide co-treated with exoenzyme C3, Clostridium botulinum] inhibits the reaction [imidacloprid results in increased expression of TH mRNA] (PMID 29246838)
- N-(2-(4-bromocinnamylamino)ethyl)-5-isoquinolinesulfonamide inhibits the reaction [imidacloprid results in increased expression of TH mRNA] (PMID 29246838)
- triethyl-(beta-4-stilbenoxyethyl)ammonium inhibits the reaction [imidacloprid promotes the reaction [Acetylcholine results in increased expression of TH mRNA]] (PMID 29246838)
- triethyl-(beta-4-stilbenoxyethyl)ammonium inhibits the reaction [imidacloprid promotes the reaction [Nicotine results in increased expression of TH mRNA]] (PMID 29246838)
- triethyl-(beta-4-stilbenoxyethyl)ammonium inhibits the reaction [imidacloprid results in increased expression of TH mRNA] (PMID 29246838)
- ZM 241385 inhibits the reaction [imidacloprid promotes the reaction [Nicotine results in increased expression of TH mRNA]] (PMID 29246838)
- ZM 241385 inhibits the reaction [imidacloprid results in increased expression of TH mRNA] (PMID 29246838)
- [azoxystrobin co-treated with 2-chloro-N-(4-chlorobiphenyl-2-yl)nicotinamide co-treated with Chlorpyrifos co-treated with Glyphosate co-treated with imidacloprid co-treated with Thiabendazole] results in increased expression of TJAP1 mRNA (PMID 33854195)
- [azoxystrobin co-treated with 2-chloro-N-(4-chlorobiphenyl-2-yl)nicotinamide co-treated with Chlorpyrifos co-treated with Glyphosate co-treated with imidacloprid co-treated with Thiabendazole] results in decreased expression of TKT mRNA (PMID 33854195)
- [azoxystrobin co-treated with 2-chloro-N-(4-chlorobiphenyl-2-yl)nicotinamide co-treated with Chlorpyrifos co-treated with Glyphosate co-treated with imidacloprid co-treated with Thiabendazole] results in decreased expression of TMBIM6 mRNA (PMID 33854195)
- [azoxystrobin co-treated with 2-chloro-N-(4-chlorobiphenyl-2-yl)nicotinamide co-treated with Chlorpyrifos co-treated with Glyphosate co-treated with imidacloprid co-treated with Thiabendazole] results in increased expression of TMEM268 mRNA (PMID 33854195)
